VIP (vasoactive intestinal peptide)
Signalling relations curated in SPIKE. Organism: Homo sapiens.

- Upstream: SPI1 regulates (effect not stated) VIP by transcription regulation [Foster 2007, PMID 16973891]
- Interacts with: MEOX2 (IP) [PMID 16189514, 16713569]; UBQLN4 (IP) [PMID 16713569]